# FBXO33
Organism: Homo sapiens
Identifier: Q7Z6M2
Protein name: F-box only protein 33

Regulation collected from pathway and interaction resources:
Binding partners, no direction known: CUL1 [DOMINO, SPIKE; PMID 16797541]; RBX1 [DOMINO, SPIKE; PMID 16797541]; SKP1 [DOMINO, HINT, IntAct, SPIKE; PMID 16797541, 33961781]

Intercellular roles and location: intracellular